EC 2.3.1.1: amino-acid N-acetyltransferase (BRENDA) (part 4 of 4)
Reaction: acetyl-CoA + L-glutamate = CoA + N-acetyl-L-glutamate

Names used:
- the enzyme is a member of the GCN5-related N-acetyltransferase superfamily; Mycobacterium tuberculosis [Errey 2005]
- acetylglutamate synthase; Pseudomonas aeruginosa [Sancho-Vaello 2008]
- ARG2; Fusarium graminearum [Kim 2007]
- ArgA; Mycobacterium tuberculosis, Idiomarina loihiensis, Corynebacterium glutamicum [Errey 2005, Xu 2006, Petri 2013, Das 2019]
- ArgH(A) (acetyltransferase domain in ArgH(A) fusions. The last enzyme in arginine biosynthesis (argH) is fused to a short sequence that corresponds to the C-terminal, N-acetyltransferase-encoding domain of classical N-acetylglutamate synthase and is able to complement an argA mutant of Escherichia coli); Aliivibrio fischeri, Moritella profunda, Moritella abyssi, Pseudoalteromonas haloplanktis, Vibrio vulnificus, Idiomarina loihiensis [Xu 2006]
- ArgH(A) (acetyltransferase domain in ArgH(A) fusions. The last enzyme in arginine biosynthesis (argH) is fusedto a short sequence that corresponds to the C-terminal, N-acetyltransferase-encoding domain of classical N-acetylglutamate synthase and is able to complement an argA mutant of Escherichia coli); Vibrio parahaemolyticus, Colwellia psychrerythraea [Xu 2006]
- argJ; Corynebacterium glutamicum [Petri 2013]
- Cg3035; Corynebacterium glutamicum [Petri 2013]
- More pitax belongs to the GCN5-related N-acetyltransferase family; Pseudomonas aeruginosa [Davies 2008]
- N-acetyl-glutamate synthase; Saccharolobus solfataricus [Van de Casteele 1990]
- N-acetyl-L-glutamate synthase; Pseudomonas aeruginosa, Neisseria gonorrhoeae, Solanum lycopersicum, Escherichia coli, Homo sapiens, Rattus norvegicus [Sancho-Vaello 2008, Sancho-Vaello 2009, Shi 2008, Kalamaki 2009, Shi 2015, Zhao 2013b]
- N-acetyl-L-glutamate synthase (inactive T-state with L-arginine bound and active R-state complexed with CoA and L-glutamate); Neisseria gonorrhoeae [Min 2009]
- N-acetyl-L-glutamate synthase/kinase; Xylella fastidiosa, Maricaulis maris [Zhao 2015, Zhao 2013a]
- N-acetyl-L-glutamate synthase/kinase (bifunctional enzyme); Xylella fastidiosa [Zhao 2015]
- N-acetylglutamate synthase; Homo sapiens, Mus musculus, Escherichia coli, Arabidopsis thaliana, Xenopus laevis, Xanthomonas campestris, Danio rerio, Takifugu rubripes, Xenopus tropicalis, Maricaulis maris, Pseudomonas aeruginosa, Corynebacterium glutamicum [Schmidt 2005, Morizono 2004, Haskins 2008, Altarescu 2008, Dercksen 2014, Petri 2013, Caldovic 2014]
- N-acetylglutamate synthase/kinase (bifunctional enzyme); Xanthomonas campestris [Shi 2006]
- NAGS; Homo sapiens, Mus musculus, Escherichia coli, Arabidopsis thaliana, Xenopus laevis, Xanthomonas campestris, Danio rerio, Takifugu rubripes, Xenopus tropicalis, Maricaulis maris, Pseudomonas aeruginosa, Neisseria gonorrhoeae, Xylella fastidiosa, Corynebacterium glutamicum, Rattus norvegicus [Schmidt 2005, Morizono 2004, Caldovic 2007, Haskins 2008, Sancho-Vaello 2008, Sancho-Vaello 2009, Shi 2008, Min 2009, Zhao 2015, Zhao 2013a, Dercksen 2014, Petri 2013, Shi 2015, Zhao 2013b, Caldovic 2014, Haskins 2016]
- NAGS-K (bifunctional N-acetylglutamate synthase and kinase); Xanthomonas campestris [Qu 2007]
- NAGS/K; Homo sapiens, Maricaulis maris, Xylella fastidiosa [Shi 2011, Zhao 2015]
- NAT (catalytic N-acetyltransferase domain); Xylella fastidiosa [Zhao 2015]
- ngNAGS; Neisseria gonorrhoeae [Min 2009]
- PaNAGS; Pseudomonas aeruginosa [Sancho-Vaello 2008]
- pitax; Pseudomonas aeruginosa [Davies 2008]
- Rv2747; Mycobacterium tuberculosis [Das 2019]
- SINAGS1; Solanum lycopersicum [Kalamaki 2009]
- XcNAGS; Xanthomonas campestris [Haskins 2008]

Organism:
- anamorph,; Fusarium graminearum [Kim 2007]

KM (mM):
- 0.22 acetyl-CoA apparent value, recombinant mature enzyme, pH and temperature not specified in the publication; Danio rerio [Caldovic 2014]
- 0.23 acetyl-CoA apparent value, recombinant catalytic domain, pH and temperature not specified in the publication; Danio rerio [Caldovic 2014]
- 1.12 L-glutamate apparent value, recombinant catalytic domain, pH and temperature not specified in the publication; Danio rerio [Caldovic 2014]
- 1.13 L-glutamate apparent value, recombinant mature enzyme, pH and temperature not specified in the publication; Danio rerio [Caldovic 2014]

References:
[Schmidt 2005] Schmidt, E.; Nuoffer, J.M.; Haberle, J.; Pauli, S.; Guffon, N.; Vianey-Saban, C.; Wermuth, B.; Koch, H.G. Identification of novel mutations of the human N-acetylglutamate synthase gene and their functional investigation by expression studies (2005), Biochim. Biophys. Acta, 1740, 54-59.
[Errey 2005] Errey, J.C.; Blanchard, J.S. Functional characterization of a novel ArgA from Mycobacterium tuberculosis (2005), J. Bacteriol., 187, 3039-3044.
[Morizono 2004] Morizono, H.; Caldovic, L.; Shi, D.; Tuchman, M. Mammalian N-acetylglutamate synthase (2004), Mol. Genet. Metab., 81 Suppl 1, S4-11.
[Shi 2006] Shi, D.; Caldovic, L.; Jin, Z.; Yu, X.; Qu, Q.; Roth, L.; Morizono, H.; Hathout, Y.; Allewell, N.M.; Tuchman, M. Expression, crystallization and preliminary crystallographic studies of a novel bifunctional N-acetylglutamate synthase/kinase from Xanthomonas campestris homologous to vertebrate N-acetylglutamate synthase (2006), Acta Crystallogr. Sect. F, F62, 1218-1222.
[Qu 2007] Qu, Q.; Morizono, H.; Shi, D.; Tuchman, M.; Caldovic, L. A novel bifunctional N-acetylglutamate synthase-kinase from Xanthomonas campestris that is closely related to mammalian N-acetylglutamate synthase (2007), BMC Biochem., 8, 4.
[Xu 2006] Xu, Y.; Glansdorff, N.; Labedan, B. Bioinformatic analysis of an unusual gene-enzyme relationship in the arginine biosynthetic pathway among marine gamma proteobacteria: implications concerning the formation of N-acetylated intermediates in prokaryotes (2006), BMC Genomics, 7, 4.
[Kim 2007] Kim, J.; Myong, K.; Shim, W.; Yun, S.; Lee, Y. Functional characterization of acetylglutamate synthase and phosphoribosylamine-glycine ligase genes in Gibberella zeae (2007), Curr. Genet., 51, 99-108.
[Caldovic 2007] Caldovic, L.; Morizono, H.; Tuchman, M. Mutations and polymorphisms in the human N-acetylglutamate synthase (NAGS) Gene (2007), Hum. Mutat., 28, 754-759.
[Haskins 2008] Haskins, N.; Panglao, M.; Qu, Q.; Majumdar, H.; Cabrera-Luque, J.; Morizono, H.; Tuchman, M.; Caldovic, L. Inversion of allosteric effect of arginine on N-acetylglutamate synthase, a molecular marker for evolution of tetrapods (2008), BMC Biochem., 9, 24.
[Altarescu 2008] Altarescu, G.; Brooks, B.; Eldar-Geva, T.; Margalioth, E.J.; Singer, A.; Levy-Lahad, E.; Renbaum, P. Polar Body-Based Preimplantation Genetic Diagnosis for N-Acetylglutamate Synthase Deficiency (2008), Fetal. Diagn. Ther., 24, 170-176.
[Davies 2008] Davies, A.M.; Tata, R.; Chauviac, F.X.; Sutton, B.J.; Brown, P.R. Structure of a putative acetyltransferase (PA1377) from Pseudomonas aeruginosa (2008), Acta Crystallogr. Sect. F, 64, 338-342.
[Sancho-Vaello 2008] Sancho-Vaello, E.; Fernandez-Murga, M.L.; Rubio, V. Site-directed mutagenesis studies of acetylglutamate synthase delineate the site for the arginine inhibitor (2008), FEBS Lett., 582, 1081-1086.
[Sancho-Vaello 2009] Sancho-Vaello, E.; Fernandez-Murga, M.L.; Rubio, V. Mechanism of arginine regulation of acetylglutamate synthase, the first enzyme of arginine synthesis (2009), FEBS Lett., 583, 202-206.
[Shi 2008] Shi, D.; Sagar, V.; Jin, Z.; Yu, X.; Caldovic, L.; Morizono, H.; Allewell, N.M.; Tuchman, M. The crystal structure of N-acetyl-L-glutamate synthase from Neisseria gonorrhoeae provides insights into mechanisms of catalysis and regulation (2008), J. Biol. Chem., 283, 7176-7184.
[Min 2009] Min, L.; Jin, Z.; Caldovic, L.; Morizono, H.; Allewell, N.M.; Tuchman, M.; Shi, D. Mechanism of allosteric inhibition of N-acetyl-L-glutamate synthase by L-arginine (2009), J. Biol. Chem., 284, 4873-4880.
[Kalamaki 2009] Kalamaki, M.S.; Alexandrou, D.; Lazari, D.; Merkouropoulos, G.; Fotopoulos, V.; Pateraki, I.; Aggelis, A.; Carrillo-Lopez, A.; Rubio-Cabetas, M.J.; Kanellis, A.K. Over-expression of a tomato N-acetyl-L-glutamate synthase gene (SlNAGS1) in Arabidopsis thaliana results in high ornithine levels and increased tolerance in salt and drought stresses (2009), J. Exp. Bot., 60, 1859-1871.
[Shi 2011] Shi, D.; Li, Y.; Cabrera-Luque, J.; Jin, Z.; Yu, X.; Zhao, G.; Haskins, N.; Allewell, N.M.; Tuchman, M. A novel N-acetylglutamate synthase architecture revealed by the crystal structure of the bifunctional enzyme from Maricaulis maris (2011), PLoS ONE, 6, e28825.
[Van de Casteele 1990] Van de Casteele, M.; Demarez, M.; Legrain, C.; Glansdorff, N.; Pierard, A. Pathways of arginine biosynthesis in extreme thermophilic archaeo- and eubacteria (1990), J. Gen. Microbiol., 136, 1177-1183.
[Zhao 2015] Zhao, G.; Jin, Z.; Allewell, N.M.; Tuchman, M.; Shi, D. Structures of the N-acetyltransferase domain of Xylella fastidiosa N-acetyl-L-glutamate synthase/kinase with and without a His tag bound to N-acetyl-L-glutamate (2015), Acta Crystallogr. Sect. F, 71, 86-95.
[Zhao 2013a] Zhao, G.; Haskins, N.; Jin, Z.; M Allewell, N.; Tuchman, M.; Shi, D. Structure of N-acetyl-L-glutamate synthase/kinase from Maricaulis maris with the allosteric inhibitor L-arginine bound (2013), Biochem. Biophys. Res. Commun., 437, 585-590.
[Dercksen 2014] Dercksen, M.; IJlst, L.; Duran, M.; Mienie, L.J.; van Cruchten, A.; van der Westhuizen, F.H.; Wanders, R.J. Inhibition of N-acetylglutamate synthase by various monocarboxylic and dicarboxylic short-chain coenzyme A esters and the production of alternative glutamate esters (2014), Biochim. Biophys. Acta, 1842, 2510-2516.
[Petri 2013] Petri, K.; Walter, F.; Persicke, M.; Rueckert, C.; Kalinowski, J. A novel type of N-acetylglutamate synthase is involved in the first step of arginine biosynthesis in Corynebacterium glutamicum (2013), BMC Genomics, 14, 713.
[Shi 2015] Shi, D.; Allewell, N.M.; Tuchman, M. The N-acetylglutamate synthase family: structures, function and mechanisms (2015), Int. J. Mol. Sci., 16, 13004-13022.
[Zhao 2013b] Zhao, G.; Jin, Z.; Allewell, N.M.; Tuchman, M.; Shi, D. Crystal structure of the N-acetyltransferase domain of human N-acetyl-L-glutamate synthase in complex with N-acetyl-L-glutamate provides insights into its catalytic and regulatory mechanisms (2013), PLoS ONE, 8, e70369.
[Caldovic 2014] Caldovic, L.; Haskins, N.; Mumo, A.; Majumdar, H.; Pinter, M.; Tuchman, M.; Krufka, A. Expression pattern and biochemical properties of zebrafish N-acetylglutamate synthase (2014), PLoS ONE, 9, e85597.
[Das 2019] Das, U.; Singh, E.; Dharavath, S.; Tiruttani Subhramanyam, U.K.; Pal, R.K.; Vijayan, R.; Menon, S.; Kumar, S.; Gourinath, S.; Srinivasan, A. Structural insights into the substrate binding mechanism of novel ArgA from Mycobacterium tuberculosis (2019), Int. J. Biol. Macromol., 125, 970-978 .
[Haskins 2016] Haskins, N.; Mumo, A.; Brown, P.H.; Tuchman, M.; Morizono, H.; Caldovic, L. Effect of arginine on oligomerization and stability of N-acetylglutamate synthase (2016), Sci. Rep., 6, 38711 .